MNXR172217: penicillopepsin

Reaction: N-Acetyl-Ala-Lys + p-Nitrophenylalanyl-Ala-amide = N-Acetyl-Ala-Lys-p-nitrophenylalanyl-Ala-amide + H2O
Not balanced or not checked.
Compounds:
- N-Acetyl-Ala-Lys (MNXM1099693; sabiorkM:30134)
- p-Nitrophenylalanyl-Ala-amide (MNXM1099697; sabiorkM:30138)
- N-Acetyl-Ala-Lys-p-nitrophenylalanyl-Ala-amide (MNXM1099699; sabiorkM:30140)
- H2O (WATER; mnx:WATER), H2O, charge 0, SMILES [H]O[H]
EC numbers: 3.4.23.20 (penicillopepsin)

The same reaction in each source database:
- SABIO-RK 14331: H2O + N-Acetyl-Ala-Lys-p-nitrophenylalanyl-Ala-amide = N-Acetyl-Ala-Lys + p-Nitrophenylalanyl-Ala-amide
